Organism: Escherichia coli (strain SE11)

Sub-pathway: CDP-diacylglycerol from sn-glycerol 3-phosphate
Step 1 of 3: Glycerol-3-phosphate acyltransferase, gene plsB (ECSE_4333), UniProt B6I5Q6, EC 2.3.1.15
  sn-glycerol 3-phosphate + an acyl-CoA = a 1-acyl-sn-glycero-3-phosphate + CoA [RHEA:15325]
  Location: Cell inner membrane; Peripheral membrane protein; Cytoplasmic side
  Evidence for the pathway: by sequence model

Pathway: CDP-diacylglycerol biosynthesis (phospholipid metabolism) in Escherichia coli (strain SE11).
